selenocysteine lyase
EC 4.4.1.16
Class: Lyases > Carbon-sulfur lyases > Carbon-sulfur lyases (only sub-subclass identified to date)
Systematic name: L-selenocysteine selenide-lyase (L-alanine-forming)
Also called: selenocysteine reductase; selenocysteine beta-lyase

## Reaction
* L-selenocysteine + reduced acceptor = selenide + L-alanine + acceptor

## Reactions in KEGG
* L-Selenocysteine + Reduced acceptor <=> Hydrogen selenide + L-Alanine + Acceptor (R03599)

## Substrates
* L-selenocysteine; reduced acceptor

## Products
* selenide; L-alanine; acceptor

## Pathways
* Selenocompound metabolism (map00450)
* Metabolic pathways (map01100)

## Comment
* A pyridoxal-phosphate protein. Dithiothreitol or 2-sulfanylethan-1-ol (2-mercaptoethanol) can act as the reducing agent in the reaction. The enzyme from animals does not act on cysteine, serine or chloroalanine [1,3], while the enzyme from bacteria shows activity with cysteine (cf. EC 2.8.1.7, cysteine desulfurase) [2].

## Orthologs
* selenocysteine lyase (SCLY, K01763): human SCLY
* cysteine desulfurase / selenocysteine lyase (sufS, K11717): Arabidopsis CPNIFS; E. coli sufS

## History
* EC 4.4.1.16 created 1986

## References
* Esaki N et al. Selenocysteine lyase, a novel enzyme that specifically acts on selenocysteine. Mammalian distribution and purification and properties of pig liver enzyme. J Biol Chem 257:4386-91 (1982) PMID:6461656
* Mihara H et al. Cysteine sulfinate desulfinase, a NIFS-like protein of Escherichia coli with selenocysteine lyase and cysteine desulfurase activities. Gene cloning, purification, and characterization of a novel pyridoxal enzyme. J Biol Chem 272:22417-24 (1997) PMID:9278392
* Omi R et al. Reaction mechanism and molecular basis for selenium/sulfur discrimination of selenocysteine lyase. J Biol Chem 285:12133-9 (2010) PMID:20164179
